IPA ingenuity pathway analysis: IPA is a software application used for the analysis and interpretation of YAP’s complex biological interactions in cancer development
New Horizons in Cancer Progression and Metastasis: Hippo Signaling Pathway. Murali R. Kuracha, et al. Biomedicines. 2024 Nov;12(11). PMC11591698, F2

IPA ingenuity pathway analysis: IPA is a software application used for the analysis and interpretation of YAP’s complex biological interactions in cancer development. IPA provides a robust platform for exploring YAP’s interactions with various biological processes and complex networks. YAP’s regulatory mechanisms can develop more targeted therapeutic strategies and advance knowledge of cell signaling pathways

Automatic matches of the figure's words to Homo sapiens gene names (unchecked): CRB1, FAT4, TJP2, SCRIB
